Relations of Homo sapiens MEF2C-AS1 in Comparative Toxicogenomics Database, through Pathway Commons

MEF2C-AS1 is affected by 17beta-estradiol [PMID 31614463]; Aflatoxin B2 alpha [PMID 30157460]; aflatoxin B1 [PMID 30157460]; benzo[a]pyrene [PMID 30157460]; benzo[e]pyrene [PMID 30157460]; methapyrilene [PMID 30157460]; propofol [PMID 35238236]; triclosan [PMID 30510588].